PPAR-alpha pathway
Organism: Homo sapiens. WikiPathways WP2878.
Classified as: peroxisome proliferator-activated receptor signaling pathway

PPAR alpha (also known as NR1C1) is a nuclear receptor that is involved with transcriptional regulation of genes involved in beta-oxidation, metabolism, fatty acid transport, etc.

Proteins on this pathway have targeted assays available via the CPTAC Assay Portal.

How the pathway is wired:
- Ligand leads to PPARA
- PPARA leads to PPRE; Co-activators (PPARA:RXRA:Ligand complex) (with Co-activators, RXRA)

Also drawn, without a connecting line: EHHADH; UGT1A9; KLK15; SCP2; ACAA1; DBI; FABP1; SLC27A1; CYP4A11; APOA1; CPT1A; APOA2; CPT2; APOC3; ACADM; APOA5; PLTP; CYP7A1; CYP8B1; CCND1; NR1H3; CDK1; CDK4; MYC

Members (26): PPARA, RXRA, ACAA1, UGT1A9, NR1H3, SCP2, CPT1A, APOC3, FABP1, CCND1, PLTP, DBI, APOA2, CPT2, APOA1, CYP4A11, ACADM, CDK4, CYP7A1, MYC, SLC27A1, KLK15, APOA5, CDK1, CYP8B1, EHHADH

Compounds: Ligand (CHEBI:48705)

Diagram labels: TATA box; PPAR alpha target genes; Phase 2 metabolism; peroxisomal beta-oxidation; Fatty acid transport; mitochondrial omega-oxidation; Lipoprotein metabolism; mitochondrial beta-oxidation; Cholesterol catabolism; Hepatocyte proliferation; Other
Literature for components:
- ACAA1: PMID 14999402
- UGT1A9: PMID 21420387, 14999402
- NR1H3: PMID 14999402
- SCP2: PMID 14999402
- CPT1A: PMID 14999402
- APOC3: PMID 14999402
- FABP1: PMID 14999402
- CCND1: PMID 14999402
- PLTP: PMID 14999402
- DBI: PMID 14999402
- APOA2: PMID 14999402
- CPT2: PMID 14999402
- APOA1: PMID 14999402
- CYP4A11: PMID 14999402
- ACADM: PMID 14999402
- CDK4: PMID 14999402
- CYP7A1: PMID 14999402
- MYC: PMID 14999402
- SLC27A1: PMID 14999402
- KLK15: PMID 14999402
- APOA5: PMID 14999402
- CDK1: PMID 14999402
- CYP8B1: PMID 14999402
- EHHADH: PMID 15581595
References:
- Willson TM et al. (2002) PXR, CAR and drug metabolism. Nat Rev Drug Discov. PMID 12120277
- Weiss C et al. (2008) TCDD deregulates contact inhibition in rat liver oval cells via Ah receptor, JunD and cyclin A. Oncogene. PMID 17952121
- Handschin C et al. (2005) Regulatory network of lipid-sensing nuclear receptors: roles for CAR, PXR, LXR, and FXR. Arch Biochem Biophys. PMID 15581595
- Mandard S et al. (2004) Peroxisome proliferator-activated receptor alpha target genes. Cell Mol Life Sci. PMID 14999402
- Köhle C et al. (2007) Coordinate regulation of Phase I and II xenobiotic metabolisms by the Ah receptor and Nrf2. Biochem Pharmacol. PMID 17266942
- Gao H et al. (2008) Genome-wide identification of estrogen receptor alpha-binding sites in mouse liver. Mol Endocrinol. PMID 17901129
- Marchand A et al. (2005) 2,3,7,8-Tetrachlorodibenzo-p-dioxin induces insulin-like growth factor binding protein-1 gene expression and counteracts the negative effect of insulin. Mol Pharmacol. PMID 15496506
- Hashimoto K et al. . PMID 21908933
- Rowlands JC et al. (1997) Aryl hydrocarbon receptor-mediated signal transduction. Crit Rev Toxicol. PMID 9099515
- Li AC et al. . PMID 15489539
- Haarmann-Stemmann T et al. (2009) Growth factors, cytokines and their receptors as downstream targets of arylhydrocarbon receptor (AhR) signaling pathways. Biochem Pharmacol. PMID 18848820
- Gadaleta RM et al. (2010) Bile acids and their nuclear receptor FXR: Relevance for hepatobiliary and gastrointestinal disease. Biochim Biophys Acta. PMID 20399894
- Bock KW . PMID 21420387
- Rochette-Egly C et al. (2009) Dynamic and combinatorial control of gene expression by nuclear retinoic acid receptors (RARs). Nucl Recept Signal. PMID 19471584
- Echchgadda I et al. (2004) Dehydroepiandrosterone sulfotransferase is a target for transcriptional induction by the vitamin D receptor. Mol Pharmacol. PMID 14978251
- Krogsdam AM et al. (2002) Nuclear receptor corepressor-dependent repression of peroxisome-proliferator-activated receptor delta-mediated transactivation. Biochem J. PMID 11903058
- . PMID 12573484
- Rodríguez-Sosa M et al. . PMID 16289099
- Han S et al. (2009) Mechanism of vitamin D receptor inhibition of cholesterol 7alpha-hydroxylase gene transcription in human hepatocytes. Drug Metab Dispos. PMID 19106115
- Drocourt L et al. (2002) Expression of CYP3A4, CYP2B6, and CYP2C9 is regulated by the vitamin D receptor pathway in primary human hepatocytes. J Biol Chem. PMID 11991950
- Pascussi JM et al. (2003) The expression of CYP2B6, CYP2C9 and CYP3A4 genes: a tangle of networks of nuclear and steroid receptors. Biochim Biophys Acta. PMID 12573484
- Xu RX et al. (2004) A structural basis for constitutive activity in the human CAR/RXRalpha heterodimer. Mol Cell. PMID 15610735
- Tachibana K et al. . PMID 16197558
- Lindsey S et al. . PMID 21226706
- Sugatani J et al. . PMID 11343253
- Maglich JM et al. (2003) Identification of a novel human constitutive androstane receptor (CAR) agonist and its use in the identification of CAR target genes. J Biol Chem. PMID 12611900
- Nilsson S et al. . PMID 21124311
- Cai Y et al. (2002) The role of hepatocyte RXR alpha in xenobiotic-sensing nuclear receptor-mediated pathways. Eur J Pharm Sci. PMID 11803135
- Handschin C et al. . PMID 15581595
- Smoak KA et al. (2004) Mechanisms of glucocorticoid receptor signaling during inflammation. Mech Ageing Dev. PMID 15541765
- Timsit YE et al. (2007) CAR and PXR: the xenobiotic-sensing receptors. Steroids. PMID 17284330
- Pavek P et al. (2008) Xenobiotic-induced transcriptional regulation of xenobiotic metabolizing enzymes of the cytochrome P450 superfamily in human extrahepatic tissues. Curr Drug Metab. PMID 18288955
- Fijten RR et al. (2013) Pathways for ligand activated nuclear receptors to unravel the genomic responses induced by hepatotoxicants. Curr Drug Metab. PMID 24261707
- Hockley SL et al. (2007) AHR- and DNA-damage-mediated gene expression responses induced by benzo(a)pyrene in human cell lines. Chem Res Toxicol. PMID 17944540
- Mimura J et al. (2003) Functional role of AhR in the expression of toxic effects by TCDD. Biochim Biophys Acta. PMID 12573486
- Le Vee M et al. (2010) Involvement of aryl hydrocarbon receptor in basal and 2,3,7,8-tetrachlorodibenzo-p-dioxin-induced expression of target genes in primary human hepatocytes. Toxicol In Vitro. PMID 20619336
- . PMID 15340055
- Jeon MS et al. (2000) The murine IL-2 promoter contains distal regulatory elements responsive to the Ah receptor, a member of the evolutionarily conserved bHLH-PAS transcription factor family. J Immunol. PMID 11120824
- Echchgadda I et al. (2007) The xenobiotic-sensing nuclear receptors pregnane X receptor, constitutive androstane receptor, and orphan nuclear receptor hepatocyte nuclear factor 4alpha in the regulation of human steroid-/bile acid-sulfotransferase. Mol Endocrinol. PMID 17595319
- Wang JC et al. . PMID 15501915
- Vezina CM et al. (2004) Subchronic exposure to TCDD, PeCDF, PCB126, and PCB153: effect on hepatic gene expression. Environ Health Perspect. PMID 15598615
- Weiss C et al. (2005) TCDD induces c-jun expression via a novel Ah (dioxin) receptor-mediated p38-MAPK-dependent pathway. Oncogene. PMID 15897893
- Hariparsad N et al. (2009) Identification of pregnane-X receptor target genes and coactivator and corepressor binding to promoter elements in human hepatocytes. Nucleic Acids Res. PMID 19129222